EC 3.6.1.15: nucleoside-triphosphate phosphatase

Reaction catalysed:
- a ribonucleoside 5'-triphosphate + H2O = a ribonucleoside 5'-diphosphate + phosphate + H(+)
Other names: NTPase; nucleoside 5-triphosphatase; nucleoside-5-triphosphate phosphohydrolase; nucleoside-triphosphatase; nucleoside triphosphate hydrolase; nucleoside triphosphate phosphohydrolase
Comments:
- The enzyme is found in eukaryotes and thermophilic bacteria, but appears to be absent from mesophilic bacteria.
- Also hydrolyzes nucleoside diphosphates, thiamine diphosphate and FAD.
- The enzyme from the plant Pisum sativum (garden pea) is regulated by calmodulin.
Class: Hydrolases (EC 3.-.-.-) > Acting on acid anhydrides (EC 3.6.-.-) > In phosphorus-containing anhydrides (EC 3.6.1.-)
Rhea reactions: a ribonucleoside 5'-triphosphate + H2O = a ribonucleoside 5'-diphosphate + phosphate + H(+) (RHEA:23680)
Cofactors recorded on its proteins: Mg(2+) (231), Mn(2+) (61), Zn(2+) (50), Ca(2+) (6), Co(2+) (2)

Swiss-Prot proteins (418 in 407 organisms):
- Aeropyrum pernix (strain ATCC 700893 / DSM 11879 / JCM 9820 / NBRC 100138 / K1): APE_0781.1 (Q9YDY8)
- Alkhumra hemorrhagic fever virus (ALKV) (Alkhurma hemorrhagic fever virus): Q91B85
- Alphavirus salmon subtype 1 (SAV1) (Salmon pancreas disease virus subtype 1): Q8JJX1
- Alphavirus salmon subtype 2 (SAV2) (Sleeping disease virus): Q8QL53
- Amsacta moorei entomopoxvirus (AmEPV): NPH1 (P29814)
- Aquifex aeolicus (strain VF5): aq_1292 (O67322)
- Archaeoglobus fulgidus (strain ATCC 49558 / DSM 4304 / JCM 9628 / NBRC 100126 / VC-16): AF_0814 (O29444)
- Aura virus (AURAV): Q86924
- Avian encephalomyelitis virus (strain Calnek vaccine) (AEV): Q9YLS4
- Avian encephalomyelitis virus (strain L2Z) (AEV): Q6WQ42
- Avian encephalomyelitis virus (strain Van Reokel) (AEV): Q6R325
- Bacillus anthracis: BA_0527 (Q81YV4)
- Bacillus anthracis (strain A0248): BAA_0589 (C3PCY9)
- Bacillus anthracis (strain CDC 684 / NRRL 3495): BAMEG_4078 (C3LHA4)
- Bacillus cereus (strain 03BB102): BCA_0546 (C1EWG2)
- Bacillus cereus (strain AH187): BCAH187_A0583 (B7HU62)
- Bacillus cereus (strain AH820): BCAH820_0510 (B7JNG2)
- Bacillus cereus (strain ATCC 10987 / NRS 248): BCE_0582 (Q73DX8)
- Bacillus cereus (strain ATCC 14579 / DSM 31 / CCUG 7414 / JCM 2152 / NBRC 15305 / NCIMB 9373 / NCTC 2599 / NRRL B-3711): BC_0508 (Q81I89)
- Bacillus cereus (strain B4264): BCB4264_A0531 (B7H9S1)
- Bacillus cereus (strain G9842): BCG9842_B4794 (B7IW18)
- Bacillus cereus (strain Q1): BCQ_0555 (B9J2V8)
- Bacillus cereus (strain ZK / E33L): BCE33L0434 (Q63GB8)
- Bacillus cytotoxicus (strain DSM 22905 / CIP 110041 / 391-98 / NVH 391-98): Bcer98_0449 (A7GKZ6)
- Bacillus licheniformis (strain ATCC 14580 / DSM 13 / JCM 2505 / CCUG 7422 / NBRC 12200 / NCIMB 9375 / NCTC 10341 / NRRL NRS-1264 / Gibson 46): BLi00890 (Q65M90)
- Bacillus mycoides (strain KBAB4) (Bacillus weihenstephanensis): BcerKBAB4_0443 (A9VSS3)
- Bacillus pumilus (strain SAFR-032): BPUM_0817 (A8FB84)
- Bacillus subtilis (strain 168): ygaC (Q796Z1)
- Bacillus thuringiensis (strain Al Hakam): BALH_0460 (A0R9G2)
- Bacillus thuringiensis subsp. konkukian (strain 97-27): BT9727_0438 (Q6HNT2)
- Bacillus velezensis (strain DSM 23117 / BGSC 10A6 / LMG 26770 / FZB42) (Bacillus amyloliquefaciens subsp. plantarum): RBAM_008770 (A7Z2N5)
- Banzi virus (BANV): C8XPA8
- Barmah forest virus (BFV): P87515
- Bebaru virus (BEBV): H6STZ4
- Bos taurus (Bovine): SMPDL3A (Q3ZC91), NTPCR (Q1LZ78)
- Bovine enteric calicivirus NB (isolate Bovine/United States/N ebraska/1980) (BEC-NB): ORF1 (Q8JN60)
- Bovine enteric calicivirus Newbury agent-1 (isolate Bovine/UK/Newbury1/1976) (BEC): ORF1 (Q288N7)
- Bovine enterovirus (strain VG-5-27) (BEV): P12915
- Bovine viral diarrhea virus (isolate NADL) (BVDV) (Mucosal disease virus): P19711
- Bovine viral diarrhea virus (strain CP7) (BVDV) (Mucosal disease virus): Q96662
- Bovine viral diarrhea virus (strain SD-1) (BVDV) (Mucosal disease virus): Q01499
- Buggy Creek virus (BUGCV): H6STZ6
- Bussuquara virus (BUSV): Q32ZE0
- Caenorhabditis elegans: ntp-1 (Q18411)
- Caldivirga maquilingensis (strain ATCC 700844 / DSM 13496 / JCM 10307 / IC-167): Cmaq_0312 (A8MB70)
- Canine calicivirus (strain 48) (CaCV): ORF1 (Q8V736)
- Chikungunya virus (strain 37997) (CHIKV): Q5XXP4
- Chikungunya virus (strain S27-African prototype) (CHIKV): Q8JUX6
- Choristoneura biennis entomopoxvirus (CbEPV): NPH1 (P24486)
- Choristoneura fumiferana entomopoxvirus (CfEPV): NPH1 (O91729)
- Classical swine fever virus (strain Alfort/Tuebingen) (CSFV) (Hog cholera virus): P19712
- Classical swine fever virus (strain Brescia) (CSFV) (Hog cholera virus): P21530
- Coxsackievirus A16 (strain G-10): Q65900
- Coxsackievirus A16 (strain Tainan/5079/98): Q9QF31
- Coxsackievirus A21 (strain Coe): P22055
- Coxsackievirus A24 (strain EH24/70): P36290
- Coxsackievirus A9 (strain Griggs): P21404
- Coxsackievirus B1 (strain Japan): P08291
- Coxsackievirus B2 (strain Ohio-1): Q9YLG5
- Coxsackievirus B3 (strain Nancy): P03313
- Coxsackievirus B3 (strain Woodruff): Q66282
- Coxsackievirus B4 (strain E2) (CVB4): Q86887
- Coxsackievirus B4 (strain JVB / Benschoten / New York/51): P08292
- Coxsackievirus B5 (strain Peterborough / 1954/UK/85): Q03053
- Coxsackievirus B6 (strain Schmitt): Q9QL88
- Danio rerio (Zebrafish) (Brachydanio rerio): ddx20 (P0C218)
- Dengue virus type 1 (strain Brazil/97-11/1997) (DENV-1): P27909
- Dengue virus type 1 (strain Nauru/West Pac/1974) (DENV-1): P17763
- Dengue virus type 1 (strain Singapore/S275/1990) (DENV-1): P33478
- Dengue virus type 2 (isolate Thailand/0168/1979) (DENV-2): P14337
- Dengue virus type 2 (strain 16681-PDK53) (DENV-2): P29991
- Dengue virus type 2 (strain Jamaica/1409/1983) (DENV-2): P07564
- Dengue virus type 2 (strain Peru/IQT2913/1996) (DENV-2): Q9WDA6
- Dengue virus type 2 (strain Puerto Rico/PR159-S1/1969) (DENV-2): P12823
- Dengue virus type 2 (strain Thailand/16681/1984) (DENV-2): P29990
- Dengue virus type 2 (strain Thailand/NGS-C/1944) (DENV-2): P14340
- Dengue virus type 2 (strain Tonga/EKB194/1974) (DENV-2): P27914
- Dengue virus type 3 (strain China/80-2/1980) (DENV-3): Q99D35
- Dengue virus type 3 (strain Martinique/1243/1999) (DENV-3): pol (Q6YMS3)
- Dengue virus type 3 (strain Philippines/H87/1956) (DENV-3): P27915
- Dengue virus type 3 (strain Singapore/8120/1995) (DENV-3): Q5UB51
- Dengue virus type 3 (strain Sri Lanka/1266/2000) (DENV-3): pol (Q6YMS4)
- Dengue virus type 4 (strain Dominica/814669/1981) (DENV-4): P09866
- Dengue virus type 4 (strain Philippines/H241/1956) (DENV-4): Q58HT7
- Dengue virus type 4 (strain Singapore/8976/1995) (DENV-4): Q5UCB8
- Dengue virus type 4 (strain Thailand/0348/1991) (DENV-4): Q2YHF0
- Dengue virus type 4 (strain Thailand/0476/1997) (DENV-4): Q2YHF2
- Drosophila melanogaster (Fruit fly): Gem3 (Q9V3C4)
- Eastern equine encephalitis virus (EEEV) (Eastern equine encephalomyelitis virus): Q66580
- Eastern equine encephalitis virus (strain Florida 91-469) (EEEV) (Eastern equine encephalomyelitis virus): Q4QXJ8
- Eastern equine encephalitis virus (strain PE-0.0155) (EEEV) (Eastern equine encephalomyelitis virus): Q306W6
- Eastern equine encephalitis virus (strain PE-3.0815) (EEEV) (Eastern equine encephalomyelitis virus): Q306W8
- Echovirus 1 (strain Human/Egypt/Farouk/1951) (E-1): O91734
- Echovirus 11 (strain Gregory): P29813
- Echovirus 12 (strain Travis): Q66575
- Echovirus 30 (strain Bastianni): Q9WN78
- Echovirus 5 (strain Noyce): Q9YLJ1
- Echovirus 6 (strain Charles): Q66474
- Echovirus 9 (strain Barty): Q66577
- Echovirus 9 (strain Hill): Q66849
- Edge Hill virus (EHV): C8XPB2
- Eilat virus (EILV): J9U6E6
- Enterococcus faecalis (strain ATCC 700802 / V583): EF_0697 (Q837X8)
- European brown hare syndrome virus (strain GD) (Ha/LV/EBHSV/GD/1989/FR) (EBHSV-GD): ORF1 (Q96725)
- Feline calicivirus (FCV): N0A3C0
- Feline calicivirus (strain CFI/68 FIV) (FCV): ORF1 (P27407)
- Feline calicivirus (strain Cat/United States/Urbana/1960) (FCV): ORF1 (Q66914)
- Feline calicivirus (strain F9) (FCV): ORF1 (P27409)
- Feline calicivirus (strain Japanese F4) (FCV): ORF1 (P27408)
- Foot-and-mouth disease virus (isolate -/Azerbaijan/A22-550/1965 serotype A) (FMDV): P49303
- Foot-and-mouth disease virus (isolate -/Brazil/C3Indaial/1971 serotype C) (FMDV): P03310
- Foot-and-mouth disease virus (isolate -/Germany/A5Westerwald/1951 serotype A) (FMDV): P03307
- Foot-and-mouth disease virus (isolate -/Germany/C1Oberbayen/1960 serotype C) (FMDV): P15072
- Foot-and-mouth disease virus (isolate -/Spain/S8c1SantaPau/1970 serotype C) (FMDV): P03311
- Foot-and-mouth disease virus (isolate Bovine/Brazil/A24Cruzeiro/1955 serotype A) (FMDV): P03309
- Foot-and-mouth disease virus (isolate Bovine/United Kingdom/A12Valle119/1932 serotype A) (FMDV): P03308
- Foot-and-mouth disease virus (isolate Swine/Taiwan/OTai/1997 serotype O) (FMDV): Q6PMV1
- Foot-and-mouth disease virus (strain A10/Holland/1961 serotype A) (FMDV): P03306
- Foot-and-mouth disease virus serotype Asia-1 (FMDV): A2I7M2
- Foot-and-mouth disease virus serotype O (FMDV): P03305
- Foot-and-mouth disease virus serotype SAT-2 (FMDV): Q9Q2N9
- Fowlpox virus (strain NVSL) (FPV): NPH1 (O72907)
- Geobacillus kaustophilus (strain HTA426): GK0468 (Q5L2S7)
- Geobacillus sp. (strain WCH70): GWCH70_0474 (C5D5T7)
- Geobacillus thermodenitrificans (strain NG80-2): GTNG_0473 (A4IKK1)
- Getah virus (GETV): Q5Y389
- Halalkalibacterium halodurans (strain ATCC BAA-125 / DSM 18197 / FERM 7344 / JCM 9153 / C-125) (Bacillus halodurans): BH0940 (Q9KEB3)
- Heliothis armigera entomopoxvirus (HaEPV): NPH1 (O37319)
- Hepatitis C virus genotype 1a (isolate 1) (HCV): P26664
- Hepatitis C virus genotype 1a (isolate H77) (HCV): P27958
- Hepatitis C virus genotype 1b (isolate BK) (HCV): P26663
- Hepatitis C virus genotype 1b (isolate Con1) (HCV): Q9WMX2
- Hepatitis C virus genotype 1b (isolate HC-J1) (HCV): Q03463
- Hepatitis C virus genotype 1b (isolate HC-JT) (HCV): Q00269
- Hepatitis C virus genotype 1b (isolate HCR6) (HCV): Q913V3
- Hepatitis C virus genotype 1b (isolate Japanese) (HCV): P26662
- Hepatitis C virus genotype 1b (isolate Taiwan) (HCV): P29846
- Hepatitis C virus genotype 1b (strain HC-J4) (HCV): O92972
- Hepatitis C virus genotype 1c (isolate HC-G9) (HCV): Q81754
- Hepatitis C virus genotype 1c (isolate India) (HCV): Q913D4
- Hepatitis C virus genotype 2a (isolate HC-J6) (HCV): P26660
- Hepatitis C virus genotype 2a (isolate JFH-1) (HCV): Q99IB8
- Hepatitis C virus genotype 2b (isolate HC-J8) (HCV): P26661
- Hepatitis C virus genotype 2b (isolate JPUT971017) (HCV): Q9DHD6
- Hepatitis C virus genotype 2c (isolate BEBE1) (HCV): Q68749
- Hepatitis C virus genotype 2k (isolate VAT96) (HCV): Q9QAX1
- Hepatitis C virus genotype 3a (isolate NZL1) (HCV): Q81258
- Hepatitis C virus genotype 3a (isolate k3a) (HCV): Q81495
- Hepatitis C virus genotype 3b (isolate Tr-Kj) (HCV): Q81487
- Hepatitis C virus genotype 3k (isolate JK049) (HCV): Q68801
- Hepatitis C virus genotype 4a (isolate ED43) (HCV): O39929
- Hepatitis C virus genotype 5a (isolate EUH1480) (HCV): O39928
- Hepatitis C virus genotype 5a (isolate SA13) (HCV): O91936
- Hepatitis C virus genotype 6a (isolate 6a33) (HCV): Q5I2N3
- Hepatitis C virus genotype 6a (isolate EUHK2) (HCV): O39927
- Hepatitis C virus genotype 6b (isolate Th580) (HCV): O92529
- Hepatitis C virus genotype 6d (isolate VN235) (HCV): O92530
- Hepatitis C virus genotype 6g (isolate JK046) (HCV): Q68798
- Hepatitis C virus genotype 6h (isolate VN004) (HCV): O92532
- Hepatitis C virus genotype 6k (isolate VN405) (HCV): O92531
- Hepatitis C virus genotype 7a (isolate QC69) (HCV): A8QPD9
- Hepatitis GB virus B (GBV-B) (GB virus B): Q69422
- Homo sapiens (Human): SMPDL3A (Q92484), DDX20 (Q9UHI6), ENTPD4 (Q9Y227), ENTPD7 (Q9NQZ7), NTPCR (Q9BSD7)
- Human enterovirus 70 (strain J670/71) (EV70) (EV-70): P32537
- Human enterovirus 71 (EV71) (EV-71): B9VUU3
- Human enterovirus 71 (strain 7423/MS/87) (EV71) (EV-71): Q66479
- Human enterovirus 71 (strain USA/BrCr/1970) (EV71) (EV-71): Q66478
- Human enterovirus D68 (EV68) (EV-68): Q68T42
- Human hepatitis A virus genotype IA (isolate GBM) (HHAV) (Human hepatitis A virus (isolate Human/Germany/GBM/1976)): Q67825
- Human hepatitis A virus genotype IA (isolate H2) (HHAV) (Human hepatitis A virus (isolate Human/China/H2/1982)): A3FMB2
- Human hepatitis A virus genotype IA (isolate HAS-15) (HHAV) (Human hepatitis A virus (isolate Human/Arizona/HAS-15/1979)): Q05794
- Human hepatitis A virus genotype IA (isolate LA) (HHAV) (Human hepatitis A virus (isolate Human/Northern California/LA/1974)): P06441
- Human hepatitis A virus genotype IB (isolate HM175) (HHAV) (Human hepatitis A virus (isolate Human/Australia/HM175/1976)): P08617
- Human hepatitis A virus genotype IB (isolate MBB) (HHAV) (Human hepatitis A virus (isolate Human/Northern Africa/MBB/1978)): P13901
- Human hepatitis A virus genotype IIA (isolate CF-53) (HHAV) (Human hepatitis A virus (isolate Human/France/CF-53/1979)): Q5Y944
- Human hepatitis A virus genotype IIB (isolate SLF88) (HHAV) (Human hepatitis A virus (isolate Human/Sierra Leone/SLF88/1988)): Q8V0N6
- Human hepatitis A virus genotype IIIA (isolate NOR-21) (HHAV) (Human hepatitis A virus (isolate Human/Norway/NOR-21/1998)): Q9DWR1
- Human hepatitis A virus genotype IIIB (isolate HAJ85-1) (HHAV) (Human hepatitis A virus (isolate Human/Japan/HAJ85-1/1985)): A5LGW7
- Human hepegivirus 1 (HHPgV-1) (Human pegivirus 2): A0A0M4NCP8
- Human parechovirus 1 (strain Harris) (HPeV-1) (Echovirus 22): Q66578
- Human parechovirus 2 (strain Williamson) (HPeV-2) (Echovirus 23): O73556
- Human parechovirus 5 (strain CT86-6760) (HPeV-5) (Echovirus 23): Q9YID8
- Human pegivirus 1 (HPgV-1) (Hepatitis GB virus C): Q69431
- Human rhinovirus 14 (HRV-14): P03303
- Human rhinovirus 16 (HRV-16): Q82122
- Human rhinovirus 1A (HRV-1A): P23008
- Human rhinovirus 1B (HRV-1B): P12916
- Human rhinovirus 2 (HRV-2): P04936
- Human rhinovirus 3 (HRV-3): Q82081
- Human rhinovirus A serotype 89 (strain 41467-Gallo) (HRV-89): P07210
- Human rhinovirus C (strain C15) (HRV-C15): E5D8F2
- Hyperthermus butylicus (strain DSM 5456 / JCM 9403 / PLM1-5): Hbut_0898 (A2BL86)
- Ignicoccus hospitalis (strain KIN4/I / DSM 18386 / JCM 14125): Igni_1066 (A8ABE2)
- Ilheus virus (ILHV): Q32ZD7
- Japanese encephalitis virus (strain Jaoars982) (JEV): P32886
- Japanese encephalitis virus (strain M28) (JEV): G3FEX6
- Japanese encephalitis virus (strain Nakayama) (JEV): P14403
- Japanese encephalitis virus (strain SA(v)) (JEV): P19110
- Japanese encephalitis virus (strain SA-14) (JEV): P27395
- Kokobera virus (KOKV): Q32ZD5
- Korarchaeum cryptofilum (strain OPF8): Kcr_1509 (B1L726)
- Kunjin virus (strain MRM61C): P14335
- Kyasanur forest disease virus (KFDV): D7RF80
- Lactiplantibacillus plantarum (strain ATCC BAA-793 / NCIMB 8826 / WCFS1) (Lactobacillus plantarum): lp_1241 (Q88XG4)
- Lactobacillus johnsonii (strain CNCM I-12250 / La1 / NCC 533): LJ_1604 (Q74IG4)
- Lactococcus lactis subsp. cremoris (strain MG1363): llmg_1550 (A2RLF8)
- Lactococcus lactis subsp. cremoris (strain SK11): LACR_1055 (Q02ZN0)
- Lactococcus lactis subsp. lactis (strain IL1403) (Streptococcus lactis): yjjG (Q9CGX3)
- Langat virus (strain TP21): P29837
- Latilactobacillus sakei subsp. sakei (strain 23K) (Lactobacillus sakei subsp. sakei): LCA_1475 (Q38VK6)
- Ligilactobacillus salivarius (strain UCC118) (Lactobacillus salivarius): LSL_0370 (Q1WV02)
- Listeria innocua serovar 6a (strain ATCC BAA-680 / CLIP 11262): lin1795 (Q92AX3)
- Listeria monocytogenes serotype 4a (strain HCC23): LMHCC_0877 (B8DFN5)
- Listeria monocytogenes serotype 4b (strain CLIP80459): Lm4b_01701 (C1KVY6)
- Listeria monocytogenes serotype 4b (strain F2365): LMOf2365_1711 (Q71YY0)
- Listeria monocytogenes serovar 1/2a (strain ATCC BAA-679 / EGD-e): lmo1687 (Q8Y6J7)
- Listeria welshimeri serovar 6b (strain ATCC 35897 / DSM 20650 / CCUG 15529 / CIP 8149 / NCTC 11857 / SLCC 5334 / V8): lwe1705 (A0AJE1)
- Ljunganvirus 1 (LV) (Ljungan virus 1): Q8JV21
- Lordsdale virus (strain GII/Human/United Kingdom/Lordsdale/1993) (Human enteric calicivirus) (Hu/NV/LD/1993/UK): ORF1 (P54634)
- Louping ill virus (LIV): P22338
- Louping ill virus (isolate Grouses/Scotland/K/1980) (LIV): P35765
- Mayaro virus (strain Brazil) (MAYV): Q8QZ73
- Melanoplus sanguinipes entomopoxvirus (MsEPV): NPH1 (Q9YW39)
- Metallosphaera sedula (strain ATCC 51363 / DSM 5348 / JCM 9185 / NBRC 15509 / TH2): Msed_0721 (A4YEP4)
- Methanocaldococcus jannaschii (strain ATCC 43067 / DSM 2661 / JAL-1 / JCM 10045 / NBRC 100440) (Methanococcus jannaschii): MJ1559 (Q58954)
- Methanopyrus kandleri (strain AV19 / DSM 6324 / JCM 9639 / NBRC 100938): MK0827 (Q8TX49)
- Methanosarcina acetivorans (strain ATCC 35395 / DSM 2834 / JCM 12185 / C2A): MA_3402 (Q8TKK3)
- Methanosarcina barkeri (strain Fusaro / DSM 804): Mbar_A3054 (Q467J7)
- Methanothermobacter thermautotrophicus (strain ATCC 29096 / DSM 1053 / JCM 10044 / NBRC 100330 / Delta H) (Methanobacterium thermoautotrophicum): MTH_1068 (O27140)
- Molluscum contagiosum virus subtype 1 (MOCV) (MCVI): NPH1 (Q98267)
- Monkeypox virus (MPXV): OPG123 (A0A7H0DN95)
- Mosquito cell fusing agent (CFA flavivirus): P33515
- Murray valley encephalitis virus (strain MVE-1-51) (MVEV): P05769
- Mus musculus (Mouse): Smpdl3a (P70158), Ddx20 (Q9JJY4), Entpd4 (Q9DBT4), Entpd7 (Q3TCT4), Ntpcr (Q9CQA9)
- Myxoma virus (strain Lausanne) (MYXV): NPH1 (Q9Q8L4)
- Natranaerobius thermophilus (strain ATCC BAA-1301 / DSM 18059 / JW/NM-WN-LF): Nther_0640 (B2A6V4)
- Ndumu virus (NDUV): H6SU00
- Norovirus (isolate Mouse/NoV/United States/MNV1/2002/GV) (MNV-1) (Murine Norovirus 1): ORF1 (Q80J95)
- Norovirus (strain Human/NoV/United States/Norwalk/1968/GI) (Hu/NV/NV/1968/US): ORF1 (Q83883)
- O'nyong-nyong virus (strain Gulu) (ONNV): P13886
- O'nyong-nyong virus (strain Igbo Ora) (ONNV) (Igbo Ora virus): O90370
- O'nyong-nyong virus (strain SG650) (ONNV): O90368
- Oceanobacillus iheyensis (strain DSM 14371 / CIP 107618 / JCM 11309 / KCTC 3954 / HTE831): OB0899 (Q8CV58)
- Omsk hemorrhagic fever virus (OHFV): Q7T6D2
- Picrophilus torridus (strain ATCC 700027 / DSM 9790 / JCM 10055 / NBRC 100828 / KAW 2/3): PTO0219 (Q6L2J8)
- Pisum sativum (Garden pea) (Lathyrus oleraceus): P52914
- Poliovirus type 1 (strain Mahoney): P03300
- Poliovirus type 1 (strain Sabin): P03301
- Poliovirus type 2 (strain Lansing): P06210
- Poliovirus type 2 (strain W-2): P23069
- Poliovirus type 3 (strain 23127): P06209
- Poliovirus type 3 (strains P3/Leon/37 and P3/Leon 12A[1]B): P03302
- Pongo abelii (Sumatran orangutan) (Pongo pygmaeus abelii): ENTPD7 (Q5REF6)
- Porcine enteric sapovirus (isolate Swine/United States/Cowden/1980) (Sw/SV/Cowden/1980/US): ORF1 (Q9QEJ5)
- Porcine enterovirus 9 (strain UKG/410/73): O41174
- Porcine sapelovirus (strain V13) (PSV) (Porcine enterovirus 8): Q8JJT0
- Pseudomonas phage phi6 (Bacteriophage phi-6): P4 (P11125)
- Pyrobaculum aerophilum (strain ATCC 51768 / DSM 7523 / JCM 9630 / CIP 104966 / NBRC 100827 / IM2): PAE3292 (Q8ZTE6)
- Pyrobaculum arsenaticum (strain DSM 13514 / JCM 11321 / PZ6): Pars_1717 (A4WLK1)
- Pyrobaculum calidifontis (strain DSM 21063 / JCM 11548 / VA1): Pcal_1760 (A3MX10)
- Pyrobaculum islandicum (strain DSM 4184 / JCM 9189 / GEO3): Pisl_0548 (A1RRZ4)
- Pyrobaculum neutrophilum (strain DSM 2338 / JCM 9278 / NBRC 100436 / V24Sta) (Thermoproteus neutrophilus): Tneu_1537 (B1Y9N2)
- Pyrococcus abyssi (strain GE5 / Orsay): PYRAB12730 (Q9UZ81)
- Pyrococcus furiosus (strain ATCC 43587 / DSM 3638 / JCM 8422 / Vc1): PF0501 (Q8TH18)
- Pyrococcus horikoshii (strain ATCC 700860 / DSM 12428 / JCM 9974 / NBRC 100139 / OT-3): PH0792 (O58522)
- Rabbit fibroma virus (strain Kasza) (RFV) (Shope fibroma virus (strain Kasza)): NPH1 (Q9Q8Z2)
- Rabbit hemorrhagic disease virus (strain AST89) (Ra/LV/RHDV/AST89/1989/SP) (RHDV-AST89): ORF1 (Q86119)
- Rabbit hemorrhagic disease virus (strain BS89) (Ra/LV/RHDV/BS89/1989/IT) (RHDV-BS89): ORF1 (Q89273)
- Rabbit hemorrhagic disease virus (strain Rabbit/Germany/FRG/1989) (Ra/LV/RHDV/GH/1989/GE) (RHDV-FRG): ORF1 (P27410)
- Rabbit hemorrhagic disease virus (strain SD) (Ra/LV/RHDV/SD/1989/FR) (RHDV-SD): ORF1 (Q86117)
- Rabbit hemorrhagic disease virus (strain V-351) (Ra/LV/RHDV/V351/1991/CK) (RHDV-V351): ORF1 (P27411)
- Rattus norvegicus (Rat): Smpdl3a (Q641Z7)
- Rocio virus (ROCV): Q32ZD4
- Ross river virus (strain NB5092) (RRV): P13887
- Ross river virus (strain T48) (RRV): P13888
- Rubella virus (RUBV): NSP (G3M8F4)
- Rubella virus (strain BRD1) (RUBV): Q6X2U4
- Rubella virus (strain BRDII) (RUBV): Q6X2U2
- Rubella virus (strain Cendehill) (RUBV): Q9J6K9
- Rubella virus (strain M33) (RUBV): Q86500
- Rubella virus (strain RA27/3 vaccine) (RUBV): O40955
- Rubella virus (strain RN-UK86) (RUBV): Q8BCR0
- Rubella virus (strain TO-336 vaccine) (RUBV): Q99IE7
- Rubella virus (strain TO-336) (RUBV): Q99IE5
- Rubella virus (strain Therien) (RUBV): P13889
- Saccharolobus solfataricus (strain ATCC 35092 / DSM 1617 / JCM 11322 / P2) (Sulfolobus solfataricus): SSO2171 (Q97WP0)
- Sagiyama virus (SAGV): Q9JGL0
- San Miguel sea lion virus serotype 1 (SMSV-1) (SMSV serotype 1): ORF1 (P36286)
- San Miguel sea lion virus serotype 4 (SMSV-4) (SMSV serotype 4): ORF1 (P36287)
- Sapporo virus (isolate GI/Human/Germany/pJG-Sap01) (Hu/Dresden/pJG-Sap01/DE): Q672I1
- Sapporo virus (isolate GII/Human/Thailand/Mc10/2000) (Hu/SaV/Mc10/2000/Thailand): ORF1 (Q6XDK8)
- Sapporo virus (strain Human/United Kingdom/Manchester/1993) (Hu/SV/Man/1993/UK): ORF1 (Q69014)
- Semliki forest virus (SFV): P08411
- Shouchella clausii (strain KSM-K16) (Alkalihalobacillus clausii): ABC1315 (Q5WIF2)
- Simian hepatitis A virus genotype V (isolate AGM-27) (SHAV) (Simian hepatitis A virus (isolate Cercopithecus/Kenya/AGM-27/1985)): P14553
- Sindbis virus (SINV): P03317
- Sindbis virus subtype Ockelbo (strain Edsbyn 82-5) (OCKV) (Ockelbo virus): P27283
- Southampton virus (strain GI/Human/United Kingdom/Southampton/1991) (SHV) (Hu/NV/SHV/1991/UK): ORF1 (Q04544)
- Southern elephant seal virus (SESV): H6SU02
- St. louis encephalitis virus (strain MS1-7): P09732
- Staphylococcus aureus (strain COL): SACOL1925 (Q5HEQ7)
- Staphylococcus aureus (strain JH1): SaurJH1_1955 (A6U2X1)
- Staphylococcus aureus (strain JH9): SaurJH9_1921 (A5IU33)
- Staphylococcus aureus (strain MRSA252): SAR1957 (Q6GFJ0)
- Staphylococcus aureus (strain MSSA476): SAS1789 (Q6G867)
- Staphylococcus aureus (strain MW2): MW1807 (Q7A0J0)
- Staphylococcus aureus (strain Mu3 / ATCC 700698): SAHV_1852 (A7X3Y3)
- Staphylococcus aureus (strain Mu50 / ATCC 700699): SAV1867 (Q99T12)
- Staphylococcus aureus (strain N315): SA1684 (Q7A4T2)
- Staphylococcus aureus (strain NCTC 8325 / PS 47): SAOUHSC_02004 (Q2G2M8)
- Staphylococcus aureus (strain Newman): NWMN_1759 (A6QI49)
- Staphylococcus aureus (strain USA300 / TCH1516): USA300HOU_1862 (A8YY39)
- Staphylococcus aureus (strain USA300): SAUSA300_1848 (Q2FFM8)
- Staphylococcus aureus (strain bovine RF122 / ET3-1): SAB1800c (Q2YU19)
- Staphylococcus carnosus (strain TM300): Sca_1440 (B9DMW9)
- Staphylococcus epidermidis (strain ATCC 12228 / FDA PCI 1200): SE_1551 (Q8CRW4)
- Staphylococcus epidermidis (strain ATCC 35984 / DSM 28319 / BCRC 17069 / CCUG 31568 / BM 3577 / RP62A): SERP1405 (Q5HN67)
- Staphylococcus haemolyticus (strain JCSC1435): SH1094 (Q4L7H2)
- Staphylococcus saprophyticus subsp. saprophyticus (strain ATCC 15305 / DSM 20229 / NCIMB 8711 / NCTC 7292 / S-41): SSP0926 (Q49YR2)
- Staphylothermus marinus (strain ATCC 43588 / DSM 3639 / JCM 9404 / F1): Smar_1253 (A3DNY5)
- Streptococcus agalactiae serotype III (strain NEM316): gbs0446 (Q8E6W2)
- Streptococcus agalactiae serotype Ia (strain ATCC 27591 / A909 / CDC SS700): SAK_0492 (Q3K2X3)
- Streptococcus agalactiae serotype V (strain ATCC BAA-611 / 2603 V/R): SAG0411 (Q8E1E5)
- Streptococcus equi subsp. equi (strain 4047): SEQ_1718 (C0M6F4)
- Streptococcus equi subsp. zooepidemicus (strain H70): SZO_04220 (C0MH45)
- Streptococcus equi subsp. zooepidemicus (strain MGCS10565): Sez_1542 (B4U4F8)
- Streptococcus gordonii (strain Challis / ATCC 35105 / BCRC 15272 / CH1 / DL1 / V288): SGO_0625 (A8AVW8)
- Streptococcus mutans serotype c (strain ATCC 700610 / UA159): SMU_1781 (Q8DSK1)
- Streptococcus pneumoniae (strain 70585): SP70585_1984 (C1C9H3)
- Streptococcus pneumoniae (strain ATCC 700669 / Spain 23F-1): SPN23F19250 (B8ZNK8)
- Streptococcus pneumoniae (strain ATCC BAA-255 / R6): spr1719 (Q8DNH5)
- Streptococcus pneumoniae (strain CGSP14): SPCG_1878 (B2ILZ2)
- Streptococcus pneumoniae (strain Hungary19A-6): SPH_2045 (B1I8B0)
- Streptococcus pneumoniae (strain JJA): SPJ_1836 (C1CGD3)
- Streptococcus pneumoniae (strain P1031): SPP_1932 (C1CML6)
- Streptococcus pneumoniae (strain Taiwan19F-14): SPT_1848 (C1CTD2)
- Streptococcus pneumoniae serotype 19F (strain G54): SPG_1812 (B5E217)
- Streptococcus pneumoniae serotype 2 (strain D39 / NCTC 7466): SPD_1706 (Q04IQ6)
- Streptococcus pneumoniae serotype 4 (strain ATCC BAA-334 / TIGR4): SP_1903 (Q97NV6)
- Streptococcus pyogenes serotype M1: SPy_1608 (Q99YP1)
- Streptococcus pyogenes serotype M12 (strain MGAS2096): MGAS2096_Spy1342 (Q1JAL4)
- Streptococcus pyogenes serotype M12 (strain MGAS9429): MGAS9429_Spy1315 (Q1JKR7)
- Streptococcus pyogenes serotype M18 (strain MGAS8232): spyM18_1617 (Q7CMZ3)
- Streptococcus pyogenes serotype M2 (strain MGAS10270): MGAS10270_Spy1437 (Q1JFQ7)
- Streptococcus pyogenes serotype M28 (strain MGAS6180): M28_Spy1362 (Q48S38)
- Streptococcus pyogenes serotype M3 (strain ATCC BAA-595 / MGAS315): SpyM3_1356 (P0DH22)
- Streptococcus pyogenes serotype M3 (strain SSI-1): SPs0505 (P0DH23)
- Streptococcus pyogenes serotype M4 (strain MGAS10750): MGAS10750_Spy1430 (Q1J5K6)
- Streptococcus pyogenes serotype M49 (strain NZ131): Spy49_1243 (B5XMG7)
- Streptococcus pyogenes serotype M5 (strain Manfredo): SpyM50469 (A2RD86)
- Streptococcus pyogenes serotype M6 (strain ATCC BAA-946 / MGAS10394): M6_Spy1367 (Q5XAR1)
- Streptococcus sanguinis (strain SK36): SSA_1832 (A3CPV9)
- Streptococcus suis (strain 05ZYH33): SSU05_0445 (A4VTH2)
- Streptococcus suis (strain 98HAH33): SSU98_0432 (A4VZQ1)
- Streptococcus thermophilus (strain ATCC BAA-250 / LMG 18311): stu0374 (Q5M5S9)
- Streptococcus thermophilus (strain ATCC BAA-491 / LMD-9): STER_0421 (Q03M63)
- Streptococcus thermophilus (strain CNRZ 1066): str0374 (Q5M192)
- Streptococcus uberis (strain ATCC BAA-854 / 0140J): SUB1373 (B9DV30)
- Sulfolobus acidocaldarius (strain ATCC 33909 / DSM 639 / JCM 8929 / NBRC 15157 / NCIMB 11770): Saci_0011 (Q4JCN8)
- Sulfurisphaera tokodaii (strain DSM 16993 / JCM 10545 / NBRC 100140 / 7) (Sulfolobus tokodaii): STK_21570 (Q96YL7)
- Swine vesicular disease virus (strain H/3 '76) (SVDV): P16604
- Swine vesicular disease virus (strain UKG/27/72) (SVDV): P13900
- Swinepox virus (strain Kasza) (SWPV): NPH1 (Q08513)
- Tembusu virus (TMUV): G1CRV4
- Thermococcus kodakarensis (strain ATCC BAA-918 / JCM 12380 / KOD1) (Pyrococcus kodakaraensis (strain KOD1)): TK0557 (Q5JF42)
- Thermofilum pendens (strain DSM 2475 / Hrk 5): Tpen_1005 (A1RYX5)
- Thermoplasma acidophilum (strain ATCC 25905 / DSM 1728 / JCM 9062 / NBRC 15155 / AMRC-C165): Ta0998 (Q9HJH0)
- Thermoplasma volcanium (strain ATCC 51530 / DSM 4299 / JCM 9571 / NBRC 15438 / GSS1): TV0748 (Q97AR1)
- Thermotoga maritima (strain ATCC 43589 / DSM 3109 / JCM 10099 / NBRC 100826 / MSB8): TM_0036 (Q9WXP3)
- Thermotoga petrophila (strain ATCC BAA-488 / DSM 13995 / JCM 10881 / RKU-1): Tpet_0887 (A5IL32)
- Thermotoga sp. (strain RQ2): TRQ2_0909 (B1LAB2)
- Tick-borne encephalitis virus (strain Hypr) (TBEV): Q01299
- Tick-borne encephalitis virus European subtype (strain Neudoerfl) (NEUV) (Neudoerfl virus): P14336
- Tick-borne encephalitis virus Far Eastern subtype (strain Sofjin) (SOFV) (Sofjin virus): P07720
- Tick-borne powassan virus (strain LB) (POWV) (Powassan virus): Q04538
- Toxoplasma gondii: NTP3 (Q27893), NTP1 (Q27895), NTP4 (P52913)
- Usutu virus (USUV): Q5WPU5
- Vaccinia virus (strain Ankara) (VACV): NPH1 (O57214)
- Vaccinia virus (strain Copenhagen) (VACV): OPG123 (P20637)
- Vaccinia virus (strain Western Reserve) (VACV) (Vaccinia virus (strain WR)): OPG123 (P05807)
- Variola virus: OPG123 (P0DOQ4)
- Variola virus (isolate Human/India/Ind3/1967) (VARV) (Smallpox virus): OPG123 (P0DOQ3)
- Venezuelan equine encephalitis virus (VEEV): Q8V294
- Venezuelan equine encephalitis virus (strain 3880) (VEEV): P36327
- Venezuelan equine encephalitis virus (strain Mena II) (VEEV): Q9WJC7
- Venezuelan equine encephalitis virus (strain P676) (VEEV): P36328
- Venezuelan equine encephalitis virus (strain Trinidad donkey) (VEEV): P27282
- Vesicular exanthema of swine virus serotype A48 (isolate Swine/United States/A48/1948) (VESV): ORF1 (Q9DUN3)
- Wesselsbron virus (WSLV): C5H431
- West Nile virus (WNV): P06935
- West Nile virus (strain NY-99) (WNV) (West Nile virus (strain NY-1999)): GP1 (Q9Q6P4)
- Western equine encephalitis virus (WEEV): P13896
- Whataroa virus (WHATV): H6SU08
- Xenopus tropicalis (Western clawed frog) (Silurana tropicalis): entpd7 (Q28CF8)
- Yaba monkey tumor virus (strain VR587) (YMTV): NPH1 (Q9QB93)
- Yellow fever virus (isolate Angola/14FA/1971) (YFV): Q1X881
- Yellow fever virus (isolate Ethiopia/Couma/1961) (YFV): Q074N0
- Yellow fever virus (isolate Ivory Coast/1999) (YFV): Q6J3P1
- Yellow fever virus (isolate Ivory Coast/85-82H/1982) (YFV): Q98803
- Yellow fever virus (isolate Uganda/A7094A4/1948) (YFV): Q1X880
- Yellow fever virus (strain 17D vaccine) (YFV): P03314
- Yellow fever virus (strain French neurotropic vaccine FNV) (YFV): Q89277
- Yellow fever virus (strain Ghana/Asibi/1927) (YFV): Q6DV88
- Yellow fever virus (strain Trinidad/TRINID79A/1979) (YFV): Q9YRV3
- Zika virus (ZIKV): Q32ZE1
- Zika virus (isolate ZIKV/Human/Cambodia/FSS13025/2010) (ZIKV): A0A142I5B9
- Zika virus (isolate ZIKV/Human/French Polynesia/10087PF/2013) (ZIKV): A0A024B7W1
